Mersalyl
Bos taurus, Comparative Toxicogenomics Database, MeSH D008634

Interactions in context:
- Mersalyl inhibits the reaction [[PNP protein co-treated with Dithiothreitol co-treated with Inosine] results in increased reduction of arsenic acid] (PMID 12388830)
